OptFlux repository model iWV1314: Drain reactions (Alcohols)
Organism: an organism that the file does not name
9 reactions.

Boundary reactions, cytosol, leaves the system: galactitol_C6H14O6; D-mannitol_C6H14O6; D-sorbitol_C6H14O6; glycerol_C3H8O3; erythritol_C4H10O4; methanol_CH4O; ethanol_C2H6O; D-arabinitol_C5H12O5; xylitol_C5H12O5.